Pathway figure: Proposed metabolic processes in the representative archaeon MAG A1_10 (family Methanonatronarchaeaceae) found in the Acos saline system
Paper: Unveiling a Microbial Treasure Trove: Phylogenetic Diversity and Bioremediation Potential in a High-Altitude Andean Saline System. Ulises E. Rodriguez-Cruz, et al. Microb Ecol. 2026 Mar 28;89(1). PMC13149616, F5

Caption: Proposed metabolic processes in the representative archaeon MAG A1_10 (family Methanonatronarchaeaceae) found in the Acos saline system. This metabolic pathway chart shows the main processes involved in carbon metabolism, nitrogen metabolism, sulfur metabolism, and purine biosynthesis based on genome data. Colored symbols indicate the presence of the respective gene in the MAG, while red-edged circles indicate the absence or non-detection of the gene within the specific metabolic pathway. Note that the pathway reconstruction reflects the metabolic potential present in the genomes rather than actual expression data
